CLDN12: innate immunity interactions
Curated in InnateDB. Organism: Homo sapiens.

- CLDN12 interacts with ELAVL1 (physical association; CLDN12 rna). anti bait coimmunoprecipitation, epithelial cell, cervical cancer cell line, PMID 19322201